2,00 DKK
Organism: Homo sapiens

Receptors in cell-cell communication lists:
KREMEN1+LRP6: listed by ICELLNET v2; Wnt pathway; PMID 29925589
KREMEN2+LRP6: listed by ICELLNET v2; Wnt pathway; PMID 12527209
LRP5 (Low-density lipoprotein receptor-related protein 5): listed by ICELLNET v2; Wnt pathway; PMID 22589387, 11357136
LRP6 (Low-density lipoprotein receptor-related protein 6): listed by ICELLNET v2; Wnt pathway; PMID 22589387, 11357136